Pathway: pentose phosphate pathway
Organism: Escherichia coli O157:H7

Class: Carbohydrate degradation

Sub-pathway: D-ribose 5-phosphate from D-ribulose 5-phosphate (non-oxidative stage)
Step 1 of 1: Ribose-5-phosphate isomerase A, gene rpiA (Z4252), UniProt P0A7Z2, EC 5.3.1.6
  aldehydo-D-ribose 5-phosphate = D-ribulose 5-phosphate [RHEA:14657]
  Evidence for the pathway: by sequence model

Sub-pathway: D-glyceraldehyde 3-phosphate and beta-D-fructose 6-phosphate from D-ribose 5-phosphate and D-xylulose 5-phosphate (non-oxidative stage)
Step 2 of 3: Transaldolase A, gene talA (Z3720), UniProt P0A869, EC 2.2.1.2
  D-sedoheptulose 7-phosphate + D-glyceraldehyde 3-phosphate = D-erythrose 4-phosphate + beta-D-fructose 6-phosphate [RHEA:17053]
  Location: Cytoplasm
  Function: Transaldolase involved in the non-oxidative phase in the pentose phosphate pathway. Catalyzes the reversible conversion of sedoheptulose-7-phosphate and D-glyceraldehyde 3-phosphate into erythrose-4-phosphate and beta-D-fructose 6-phosphate. Transaldolase is important for the balance of metabolites in the pentose-phosphate pathway.
  Evidence for the pathway: by sequence model
Step 2 of 3: Transaldolase B, gene talB (Z0008), UniProt P0A871, EC 2.2.1.2
  D-sedoheptulose 7-phosphate + D-glyceraldehyde 3-phosphate = D-erythrose 4-phosphate + beta-D-fructose 6-phosphate [RHEA:17053]
  Location: Cytoplasm
  Function: Transaldolase involved in the non-oxidative phase in the pentose phosphate pathway. Catalyzes the reversible conversion of sedoheptulose-7-phosphate and D-glyceraldehyde 3-phosphate into erythrose-4-phosphate and beta-D-fructose 6-phosphate. Transaldolase is important for the balance of metabolites in the pentose-phosphate pathway.
  Evidence for the pathway: by sequence model

Sub-pathway: D-ribulose 5-phosphate from D-glucose 6-phosphate (oxidative stage)
Step 1 of 3: Glucose-6-phosphate 1-dehydrogenase, gene zwf (Z2904), UniProt Q8XCJ6, EC 1.1.1.49
  D-glucose 6-phosphate + NADP(+) = 6-phospho-D-glucono-1,5-lactone + NADPH + H(+) [RHEA:15841]
  Evidence for the pathway: by sequence model
Step 2 of 3: 6-phosphogluconolactonase, gene pgl (Z0938), UniProt Q8X926, EC 3.1.1.31
  6-phospho-D-glucono-1,5-lactone + H2O = 6-phospho-D-gluconate + H(+) [RHEA:12556]
  Evidence for the pathway: by sequence model
